Candidate Homo sapiens genes, from OCR of the figure and alias matching: SMAD2, SMAD3, SMAD4, CDH1

Caption: Natural products targeting TGF‐β pathway in treatment of colorectal cancer. This schematic illustrates the involvement of TGF‐β signaling in colorectal cancer and the effects of various natural compounds on this pathway. Colorectal cancer cell lines included in the study are HCT‐116, HT‐29, HCT‐8, Caco‐2, HCT‐166, colorectal carcinoma RKO, and human fetal colon FHC. The canonical TGF‐β signaling pathway involves Smad2/3 phosphorylation, forming a complex with Smad4, which translocates to the nucleus to regulate gene expression. Natural ingredients that inhibit TGF‐β signaling in colorectal cancer include oxyresveratrol (OxReV), ursolic acid (UrA), baicalin (BcA), and oxymatrine (OxMaT). These compounds contribute to the activation of EMT suppressor genes like E‐cadherin and inhibition of EMT trigger genes such as Snail and Zeb. Conversely, compounds like sulforaphane (SuF), tetrandrine (TetaD), and curcumin (Crc) induce TGF‐β signaling, influencing various cellular processes. BcA, baicalin; Crc, curcumin; E‐cadherin, epithelial cadherin; EMT, epithelial–mesenchymal transition; HCT‐116, HT‐29, HCT‐8, Caco‐2, HCT‐166, RKO, FHC, colorectal cancer cell lines; OxMaT, oxymatrine; OxReV, oxyresveratrol; Smad, mothers against decapentaplegic homolog; Snail, zinc finger protein SNAI1; SuF, sulforaphane; TetaD, tetrandrine; TGF‐β, transforming growth factor‐beta; UrA, ursolic acid; Zeb, zinc finger E‐box‐binding homeobox
Paper: Transforming Growth Factor‐β Pathway: Biological Functions and Therapeutic Targets. Reham Hassan Mekky, et al. MedComm (2020). 2025 Jul;6(7). PMC12205216, F4
Pathway figure: Natural products targeting TGF‐B pathway in treatment of colorectal cancer
